Pathway figure: Cell model illustrates B2-adrenergic and insulin-mediated regulatory pathways for K+uptake
Paper: Regulation of Potassium Homeostasis. Biff F. Palmer. Clin J Am Soc Nephrol. 2015 Jun 5;10(6):1050-1060. PMC4455213, F1
Possible Homo sapiens genes, matched automatically to the figure's text: ATP8A2, PRKAR1A, PRKAR1B, PRKAR2A, PRKAR2B, PRKACA, PRKACB, PRKACG, PDPK1, PIK3CA, PIK3CB, PIK3CD, PIK3CG, PIK3R3, PIK3R4, PIK3R5, PIK3R6, PIK3R1, PIK3R2, AKT1, AKT2, AKT3, IRS1, SLC2A4

Caption: The cell model illustrates β2-adrenergic and insulin-mediated regulatory pathways for K+uptake. β2-Adrenergic and insulin both lead to K+ uptake by stimulating the activity of the Na+-K+-ATPase pump primarily in skeletal muscle, but they do so through different signaling pathways. β2-Adrenergic stimulation leads to increased pump activity through a cAMP- and protein kinase A (PKA)–dependent pathway. Insulin binding to its receptor leads to phosphorylation of the insulin receptor substrate protein (IRS-1), which, in turn, binds to phosphatidylinositide 3-kinase (PI3-K). The IRS-1–PI3-K interaction leads to activation of 3-phosphoinositide–dependent protein kinase-1 (PDK1). The stimulatory effect of insulin on glucose uptake and K+ uptake diverge at this point. An Akt-dependent pathway is responsible for membrane insertion of the glucose transporter GLUT4, whereas activation of atypical protein kinase C (aPKC) leads to membrane insertion of the Na+-K+-ATPase pump (reviewed in ref. ).
